aldehyde:NAD+ oxidoreductase
KEGG reaction R00631

[Equation]
Aldehyde + NAD+ + H2O <=> Fatty acid + NADH + H+

[Compounds]
* H2O (C00001, H2O)
* NAD+ (C00003, C21H28N7O14P2)
* NADH (C00004, C21H29N7O14P2)
* Aldehyde (C00071, CHOR)
* H+ (C00080, H)
* Fatty acid (C00162, CHO2R)

[Substrate-product pairs]
* NAD+ / NADH (RC00001)
* Aldehyde / Fatty acid (RC00071)

[Pathways]
* Fatty acid degradation (map00071)

[Enzymes]
* aldehyde dehydrogenase (NAD+) (EC 1.2.1.3)
* aldehyde dehydrogenase [NAD(P)+] (EC 1.2.1.5)

[Orthologs]
* aldehyde dehydrogenase (NAD+) (ALDH, K00128): human ALDH2, ALDH1B1, ALDH3A2; budding yeast ALD5, HFD1, ALD3, ALD2, ALD4, ALD6; Arabidopsis ALDH2B7, ALDH3H1, ALDH2B4, ALDH22A1, ALDH3I1, ALDH3F1
* aldehyde dehydrogenase family 9 member A1 (ALDH9A1, K00149): human ALDH9A1
* aldehyde dehydrogenase family 7 member A1 (ALDH7A1, K14085): human ALDH7A1; Arabidopsis ALDH7B4

[Comment]
* general reaction

[Cross-references]
* RHEA: 49835
